# C1b-C8x:*-*:C2c+C5a-C8y+C8y; C5a-C8y:*-*:C1b+C6a+O5a-C8x+C6a+O7x; C6a-C8y:O6a+*-*+O7x:C2b+O6a-C8x+O6a; O5a-O7x:*-C8y:C5a-C8y
KEGG reaction class RC03110 (atom-type changes at the reaction centre, the different atoms and the matched atoms)

Substrate-product pairs:
- 2-Pyrone-4,6-dicarboxylate / (1E)-4-Oxobut-1-ene-1,2,4-tricarboxylate

Reactions:
- 2-Pyrone-4,6-dicarboxylate + H2O <=> (1E)-4-Oxobut-1-ene-1,2,4-tricarboxylate (R04277)

Pathways:
- Benzoate degradation (rn00362)
- Aminobenzoate degradation (rn00627)
- Metabolic pathways (rn01100)
- Microbial metabolism in diverse environments (rn01120)

Orthologs:
- 2-pyrone-4,6-dicarboxylate lactonase [EC:3.1.1.57] (K10221)
